# Sialin (SLC17A5, UniProt Q9NRA2)

Organism: Homo sapiens

## Transport
N-Acetylneuraminic acid: Cytosol <=> Lysosome; transporter in Lysosomal Membrane

## Function
Primary solute translocator for anionic substances; particularly it is a free sialic acid transporter in the lysosomes (Probable)